Dpb4p promotes resection of DNA double-strand breaks
GO-CAM causal activity model. Organism: Saccharomyces cerevisiae S288C.

Activities:
1. nucleosomal DNA binding, enabled by DPB4 [PMID 19595716]
   occurs in: CHRAC [PMID 15024052]
   part of: regulation of DNA double-strand break processing [PMID 34362907]
2. activity of DLS1 [PMID 34362907]
   is causally upstream of or within regulation of DNA double-strand break processing [PMID 34362907]

Gene products: DLS1, DPB4